Type: protein
Organism: Homo sapiens

Targets:
- [this protein] up-regulates the activity of Cullin 1-RBX1-Skp1 (complex) by binding. PMID 23431138
- [this protein] destabilizes CBX5 by binding. PMID 23431138
- [this protein] up-regulates the activity of GAPDH by polyubiquitination. PMID 37450367

Regulator: FBXW10
Identifier: Q5XX13
Protein name: F-box/WD repeat-containing protein 10